Oxidative phosphorylation in Brucella abortus (strain 2308)

Class: Energy metabolism

Member: Cytochrome bd ubiquinol oxidase subunit X, gene cydX (BAB2_0726), UniProt Q2YKD6, EC 7.1.1.7
  2 a ubiquinol + O2(in) + 4 H(+)(in) = 2 a ubiquinone + 2 H2O(in) + 4 H(+)(out) [RHEA:40527]
  Location: Cell inner membrane; Single-pass membrane protein
